Receptor: Ntrk1
Organism: Mus musculus
Protein name: High affinity nerve growth factor receptor

Ligands in cell-cell communication lists:
- Ngf (Beta-nerve growth factor): listed by Baccin 2020, Cain 2020, CellChatDB v2, CellTalkDB, ConnectomeDB2025, LIANA mouse consensus, NicheNet v1, OmniPath ligrecextra, Skelly 2018, Yuzwa 2016; NT signalling; secreted signaling; inferred from the human pair; stimulation; GrowthFactor; secreted ligand; curators' verdict: not expressed; PMID 27908981, 19357131, 10490030, 14985763, 2157470, 7679912, 29325876, 8155326, 17409494, 23772401, 28090201, 17145710, 22666365, 19126759, 11114882, 10713102, 12067229, 1849459, 9083066, 9857023, 31871542, 9290260, 11729324, 1706478, 9547236, 17404842, 30808933, 11738045, 25611061, 24224055, 17196528, 9775403, 27229480
- Ntf3 (Neurotrophin-3): listed by Baccin 2020, Cain 2020, CellChatDB v2, CellTalkDB, ConnectomeDB2025, LIANA mouse consensus, NicheNet v1, OmniPath ligrecextra, Skelly 2018, Yuzwa 2016; NT signalling; secreted signaling; inferred from the human pair; stimulation; GrowthFactor; secreted ligand; curators' verdict: not expressed; PMID 27908981, 22465479, 17439940
- Ntf5: listed by Baccin 2020, Cain 2020, CellTalkDB, LIANA mouse consensus, NicheNet v1, Skelly 2018; GrowthFactor; secreted ligand; curators' verdict: not expressed; PMID 11114882
- Ccn2 (CCN family member 2): listed by Cain 2020, CellTalkDB, ConnectomeDB2025, OmniPath ligrecextra, Skelly 2018; inferred from the human pair; PMID 27098435, 15601748
- Aimp1 (Aminoacyl tRNA synthase complex-interacting multifunctional protein 1): listed by LIANA mouse consensus, NicheNet v1; predicted
- Copa (Coatomer subunit alpha): listed by LIANA mouse consensus, NicheNet v1; predicted
- Gpi1: listed by LIANA mouse consensus, NicheNet v1; predicted
- Grn (Progranulin): listed by LIANA mouse consensus, NicheNet v1; predicted
- Vgf (Neurosecretory protein VGF): listed by LIANA mouse consensus, NicheNet v1; predicted
- Adcyap1 (Pituitary adenylate cyclase-activating polypeptide): listed by NicheNet v1; predicted
- Alcam (CD166 antigen): listed by NicheNet v1; predicted
- Bdnf (Neurotrophic factor BDNF precursor form): listed by CellTalkDB; PMID 22465479, 1935713
- Calr (Calreticulin): listed by NicheNet v1; predicted
- Cdh2 (Cadherin-2): listed by NicheNet v1; predicted
- Ctgf: listed by Baccin 2020; GrowthFactor; secreted ligand; curators' verdict: not expressed
- Dsc1 (Desmocollin-1): listed by NicheNet v1; predicted
- Dsg1a (Desmoglein-1-alpha): listed by NicheNet v1; predicted
- Glg1 (Golgi apparatus protein 1): listed by NicheNet v1; predicted
- Gstp2 (Glutathione S-transferase P 2): listed by NicheNet v1; predicted
- H2-Bl: listed by NicheNet v1; predicted
- Hdgf (Hepatoma-derived growth factor): listed by NicheNet v1; predicted
- Hmgb1 (High mobility group protein B1): listed by NicheNet v1; predicted
- Hmgb2 (High mobility group protein B2): listed by NicheNet v1; predicted
- Hsp90b1 (Endoplasmin): listed by NicheNet v1; predicted
- Itgb1 (Integrin beta-1): listed by NicheNet v1; predicted
- Klk1b4 (Kallikrein 1-related peptidase-like b4): listed by CellChatDB v2; NT signalling; secreted signaling; PMID 27908981
- Klk1b8 (Kallikrein 1-related peptidase b8): listed by LIANA mouse consensus
- L1cam (Neural cell adhesion molecule L1): listed by NicheNet v1; predicted
- Lamb1 (Laminin subunit beta-1): listed by NicheNet v1; predicted
- Ltf (Lactotransferrin): listed by NicheNet v1; predicted
- Nampt (Nicotinamide phosphoribosyltransferase): listed by NicheNet v1; predicted
- Ncam1 (Neural cell adhesion molecule 1): listed by NicheNet v1; predicted
- Ngfr (Tumor necrosis factor receptor superfamily member 16): listed by OmniPath ligrecextra; stimulation; PMID 10985348, 7616616, 7972023, 10207144, 1280261, 11238898, 11150291, 1850821, 10490030, 7510697, 25708205, 7836442, 11425862, 8155326, 1849459, 8356095, 8382740, 1850549, 9099755, 9927421, 10235685
- Ntf4 (Neurotrophin-4): listed by OmniPath ligrecextra; stimulation; PMID 11114882
- Pcdhb3: listed by NicheNet v1; predicted
- Pcdhgc3: listed by NicheNet v1; predicted
- Pik3cb (Phosphatidylinositol 4,5-bisphosphate 3-kinase catalytic subunit beta isoform): listed by NicheNet v1; predicted
- Plxnb2 (Plexin-B2): listed by NicheNet v1; predicted
- Ptprc (Receptor-type tyrosine-protein phosphatase C): listed by NicheNet v1; predicted
- Ptprf (Receptor-type tyrosine-protein phosphatase F): listed by NicheNet v1; predicted
- Rabep1 (Rab GTPase-binding effector protein 1): listed by NicheNet v1; predicted
- Rabep2 (Rab GTPase-binding effector protein 2): listed by NicheNet v1; predicted
- Ret (Proto-oncogene tyrosine-protein kinase receptor Ret): listed by NicheNet v1; predicted
- Rtn4 (Reticulon-4): listed by NicheNet v1; predicted
- Txlna (Alpha-taxilin): listed by NicheNet v1; predicted
- Yars: listed by NicheNet v1; predicted